Calcitriol (part 4 of 9)
Homo sapiens, Comparative Toxicogenomics Database, MeSH D002117

- Tetradecanoylphorbol Acetate promotes the reaction [Calcitriol results in increased expression of CYP24A1 mRNA] (PMID 20206692)
- Tretinoin inhibits the reaction [Calcitriol results in increased expression of CYP24A1 mRNA] (PMID 16289102)
- trichostatin A promotes the reaction [Calcitriol results in increased expression of CYP24A1 mRNA] (PMID 20206692, 21115105)
- trichostatin A promotes the reaction [Valproic Acid promotes the reaction [Calcitriol results in increased expression of CYP24A1 mRNA]] (PMID 21115105)
- U 0126 inhibits the reaction [Calcitriol promotes the reaction [NCOR2 protein binds to CYP24A1 mRNA]] (PMID 20371703)
- U 0126 inhibits the reaction [Calcitriol promotes the reaction [VDR protein binds to CYP24A1 mRNA]] (PMID 20371703)
- Valproic Acid promotes the reaction [[Calcitriol co-treated with VDR protein] results in increased expression of CYP24A1 mRNA] (PMID 21115105)
- Valproic Acid promotes the reaction [Calcitriol results in increased expression of CYP24A1 mRNA] (PMID 21115105)
- CYP27B1 gene mutant form results in decreased chemical synthesis of Calcitriol (PMID 16494812)
- CYP27B1 protein results in increased chemical synthesis of Calcitriol (PMID 21542014)
- [Testosterone co-treated with Calcitriol] results in increased expression of CYP2A6 mRNA (PMID 21592394)
- [Testosterone co-treated with Calcitriol] results in increased expression of CYP2A7 mRNA (PMID 21592394)
- [Testosterone co-treated with Calcitriol] results in increased expression of CYP2S1 mRNA (PMID 21592394)
- [Testosterone co-treated with Calcitriol] results in increased expression of CYP2U1 mRNA (PMID 21592394)
- 2-acetyltributylcitrate promotes the reaction [Calcitriol results in increased expression of CYP3A4 mRNA] (PMID 21742782)
- Ajmaline inhibits the reaction [Calcitriol results in increased expression of CYP3A4 protein] (PMID 29782822)
- [Calcitriol binds to and results in increased activity of VDR protein] which results in increased expression of CYP3A4 mRNA (PMID 15489543, 15578590)
- Calcitriol promotes the reaction [2-acetyltributylcitrate results in increased activity of CYP3A4 protein] (PMID 21742782)
- Calcitriol promotes the reaction [2-acetyltributylcitrate results in increased expression of CYP3A4 mRNA] (PMID 21742782)
- Calcitriol promotes the reaction [Rifampin results in increased activity of CYP3A4 protein] (PMID 21742782)
- Calcitriol promotes the reaction [Rifampin results in increased expression of CYP3A4 mRNA] (PMID 21742782)
- Calcitriol results in increased expression of and results in increased activity of CYP3A4 protein (PMID 17270371)
- [Calcitriol results in increased expression of NR1I2 protein] which results in increased expression of CYP3A4 mRNA (PMID 22687401)
- chrysin inhibits the reaction [Calcitriol results in increased activity of CYP3A4 protein] (PMID 19766177)
- Curcumin inhibits the reaction [Calcitriol results in increased expression of and results in increased activity of CYP3A4 protein] (PMID 17270371)
- Curcumin inhibits the reaction [Calcitriol results in increased expression of CYP3A4 mRNA] (PMID 17270371, 17965521)
- Genistein inhibits the reaction [Calcitriol results in increased activity of CYP3A4 protein] (PMID 19766177)
- Ketoconazole inhibits the reaction [Calcitriol results in increased expression of CYP3A4 protein] (PMID 29782822)
- Plant Extracts inhibits the reaction [Calcitriol results in increased expression of CYP3A4 protein] (PMID 29782822)
- pyrazolanthrone inhibits the reaction [Calcitriol results in increased expression of CYP3A4 mRNA] (PMID 17965521)
- Quercetin inhibits the reaction [Calcitriol results in increased activity of CYP3A4 protein] (PMID 19766177)
- raubasine inhibits the reaction [Calcitriol results in increased expression of CYP3A4 protein] (PMID 29782822)
- reserpic acid inhibits the reaction [Calcitriol results in increased expression of CYP3A4 protein] (PMID 29782822)
- Reserpine inhibits the reaction [Calcitriol results in increased expression of CYP3A4 protein] (PMID 29782822)
- Rifampin promotes the reaction [Calcitriol results in increased expression of CYP3A4 mRNA] (PMID 21742782)
- Staurosporine inhibits the reaction [Calcitriol results in increased expression of CYP3A4 mRNA] (PMID 17965521)
- VDR protein affects the reaction [Calcitriol results in increased expression of CYP3A4 mRNA] (PMID 21742782)
- Yohimbine analog inhibits the reaction [Calcitriol results in increased expression of CYP3A4 protein] (PMID 29782822)
- [Testosterone co-treated with Calcitriol] results in increased expression of CYP3A5 mRNA (PMID 21592394)
- 2-(2-amino-3-methoxyphenyl)-4H-1-benzopyran-4-one inhibits the reaction [Calcitriol results in decreased expression of CYP7A1 mRNA] (PMID 20371703)
- [Calcitriol binds to and results in increased activity of VDR protein] promotes the reaction [VDR protein binds to CYP7A1 promoter] (PMID 19106115)
- [Calcitriol binds to and results in increased activity of VDR protein] which results in decreased expression of CYP7A1 mRNA (PMID 19106115)
- Calcitriol inhibits the reaction [HNF4A protein binds to CYP7A1 mRNA] (PMID 20371703)
- Calcitriol inhibits the reaction [HNF4A protein binds to CYP7A1 promoter] (PMID 19106115)
- Calcitriol inhibits the reaction [NCOA2 protein binds to CYP7A1 mRNA] (PMID 20371703)
- Calcitriol inhibits the reaction [NCOA2 protein binds to CYP7A1 promoter] (PMID 19106115)
- Calcitriol inhibits the reaction [PPARGC1A protein binds to CYP7A1 mRNA] (PMID 20371703)
- Calcitriol inhibits the reaction [PPARGC1A protein binds to CYP7A1 promoter] (PMID 19106115)
- Calcitriol promotes the reaction [NCOR1 protein binds to CYP7A1 mRNA] (PMID 20371703)
- Calcitriol promotes the reaction [NCOR1 protein binds to CYP7A1 promoter] (PMID 19106115)
- Calcitriol promotes the reaction [NCOR2 protein binds to CYP7A1 mRNA] (PMID 20371703)
- Calcitriol promotes the reaction [NCOR2 protein binds to CYP7A1 promoter] (PMID 19106115)
- Calcitriol promotes the reaction [RXRA protein binds to CYP7A1 mRNA] (PMID 20371703)
- Calcitriol promotes the reaction [VDR protein binds to CYP7A1 mRNA] (PMID 20371703)
- [Calcitriol results in increased activity of [VDR protein co-treated with RXRA protein]] inhibits the reaction [PPARGC1A protein results in increased expression of CYP7A1 mRNA] (PMID 20371703)
- [Calcitriol results in increased activity of [VDR protein co-treated with RXRA protein]] which results in decreased expression of CYP7A1 mRNA (PMID 19106115, 20371703)
- NCOR1 protein promotes the reaction [[Calcitriol results in increased activity of [VDR protein co-treated with RXRA protein]] inhibits the reaction [PPARGC1A protein results in increased expression of CYP7A1 mRNA]] (PMID 20371703)
- NCOR2 protein promotes the reaction [[Calcitriol results in increased activity of [VDR protein co-treated with RXRA protein]] inhibits the reaction [PPARGC1A protein results in increased expression of CYP7A1 mRNA]] (PMID 20371703)
- Okadaic Acid promotes the reaction [Calcitriol results in decreased expression of CYP7A1 mRNA] (PMID 20371703)
- saracatinib inhibits the reaction [Calcitriol results in decreased expression of CYP7A1 mRNA] (PMID 20371703)
- U 0126 inhibits the reaction [Calcitriol inhibits the reaction [HNF4A protein binds to CYP7A1 mRNA]] (PMID 20371703)
- U 0126 inhibits the reaction [Calcitriol inhibits the reaction [PPARGC1A protein binds to CYP7A1 mRNA]] (PMID 20371703)
- U 0126 inhibits the reaction [Calcitriol promotes the reaction [NCOR1 protein binds to CYP7A1 mRNA]] (PMID 20371703)
- U 0126 inhibits the reaction [Calcitriol promotes the reaction [NCOR2 protein binds to CYP7A1 mRNA]] (PMID 20371703)
- U 0126 inhibits the reaction [Calcitriol promotes the reaction [RXRA protein binds to CYP7A1 mRNA]] (PMID 20371703)
- U 0126 inhibits the reaction [Calcitriol promotes the reaction [VDR protein binds to CYP7A1 mRNA]] (PMID 20371703)
- U 0126 inhibits the reaction [Calcitriol results in decreased expression of CYP7A1 mRNA] (PMID 20371703)
- [Testosterone co-treated with Calcitriol] results in increased expression of CYSTM1 mRNA (PMID 21592394)
- [Testosterone co-treated with Calcitriol] results in decreased expression of DAPK1 mRNA (PMID 21592394)
- [Testosterone co-treated with Calcitriol] results in increased expression of DAPK2 mRNA (PMID 21592394)
- [Testosterone co-treated with Calcitriol] results in decreased expression of DBF4 mRNA (PMID 21592394)
- [Testosterone co-treated with Calcitriol] results in decreased expression of DBF4B mRNA (PMID 21592394)
- [Testosterone co-treated with Calcitriol] results in decreased expression of DDB2 mRNA (PMID 21592394)
- [Testosterone co-treated with Calcitriol] results in decreased expression of DDIAS mRNA (PMID 21592394)
- Calcitriol promotes the reaction [salinomycin results in increased expression of DDIT3 mRNA] (PMID 35914560)
- [salinomycin co-treated with Calcitriol] results in increased expression of DDIT3 mRNA (PMID 35914560)
- [Testosterone co-treated with Calcitriol] results in decreased expression of DDX11 mRNA (PMID 21592394)
- [Testosterone co-treated with Calcitriol] results in decreased expression of DDX39A mRNA (PMID 21592394)
- [Testosterone co-treated with Calcitriol] results in decreased expression of DEK mRNA (PMID 21592394)
- [Testosterone co-treated with Calcitriol] results in increased expression of DENND1C mRNA (PMID 21592394)
- [Testosterone co-treated with Calcitriol] results in decreased expression of DEPDC1 mRNA (PMID 21592394)
- [Testosterone co-treated with Calcitriol] results in decreased expression of DEPDC1B mRNA (PMID 21592394)
- [Testosterone co-treated with Calcitriol] results in increased expression of DEPP1 mRNA (PMID 21592394)
- [Testosterone co-treated with Calcitriol] results in decreased expression of DFFB mRNA (PMID 21592394)
- [Testosterone co-treated with Calcitriol] results in increased expression of DGKA mRNA (PMID 21592394)
- [Testosterone co-treated with Calcitriol] results in decreased expression of DGKH mRNA (PMID 21592394)
- [Testosterone co-treated with Calcitriol] results in decreased expression of DHRS2 mRNA (PMID 21592394)
- [Testosterone co-treated with Calcitriol] results in increased expression of DHRS3 mRNA (PMID 21592394)
- [Testosterone co-treated with Calcitriol] results in decreased expression of DIAPH3 mRNA (PMID 21592394)
- [Testosterone co-treated with Calcitriol] results in increased expression of DIS3L2 mRNA (PMID 21592394)
- [Testosterone co-treated with Calcitriol] results in increased expression of DISP1 mRNA (PMID 21592394)
- [Testosterone co-treated with Calcitriol] results in decreased expression of DLGAP5 mRNA (PMID 21592394)
- [Testosterone co-treated with Calcitriol] results in decreased expression of DMBX1 mRNA (PMID 21592394)
- [Testosterone co-treated with Calcitriol] results in increased expression of DMGDH mRNA (PMID 21592394)
- [Testosterone co-treated with Calcitriol] results in decreased expression of DNA2 mRNA (PMID 21592394)
- [Testosterone co-treated with Calcitriol] results in increased expression of DNAJB14 mRNA (PMID 21592394)
- [Testosterone co-treated with Calcitriol] results in increased expression of DNAJB3 mRNA (PMID 21592394)
- [Testosterone co-treated with Calcitriol] results in increased expression of DNAJC3 mRNA (PMID 21592394)
- [Testosterone co-treated with Calcitriol] results in decreased expression of DNAJC9 mRNA (PMID 21592394)
- [Testosterone co-treated with Calcitriol] results in increased expression of DND1 mRNA (PMID 21592394)
- [Testosterone co-treated with Calcitriol] results in decreased expression of DNMT1 mRNA (PMID 21592394)
- [Testosterone co-treated with Calcitriol] results in decreased expression of DNMT3B mRNA (PMID 21592394)
- [Testosterone co-treated with Calcitriol] results in increased expression of DOCK8 mRNA (PMID 21592394)
- [Testosterone co-treated with Calcitriol] results in increased expression of DOK4 mRNA (PMID 21592394)
- [Testosterone co-treated with Calcitriol] results in decreased expression of DONSON mRNA (PMID 21592394)
- [Testosterone co-treated with Calcitriol] results in decreased expression of DPF1 mRNA (PMID 21592394)
- [Testosterone co-treated with Calcitriol] results in increased expression of DRC11 mRNA (PMID 21592394)
- Calcitriol promotes the reaction [VDR protein results in decreased expression of DRD2 mRNA] (PMID 27450565)
- [Testosterone co-treated with Calcitriol] results in decreased expression of DSC1 mRNA (PMID 21592394)
- [Testosterone co-treated with Calcitriol] results in decreased expression of DSC2 mRNA (PMID 21592394)
- [Testosterone co-treated with Calcitriol] results in decreased expression of DSCC1 mRNA (PMID 21592394)
- [Testosterone co-treated with Calcitriol] results in decreased expression of DSEL mRNA (PMID 21592394)
- [Testosterone co-treated with Calcitriol] results in decreased expression of DTL mRNA (PMID 21592394)
- [Testosterone co-treated with Calcitriol] results in decreased expression of DTYMK mRNA (PMID 21592394)
- [Testosterone co-treated with Calcitriol] results in increased expression of DUOX1 mRNA (PMID 21592394)
- [Testosterone co-treated with Calcitriol] results in increased expression of DUSP1 mRNA (PMID 21592394)
- [Testosterone co-treated with Calcitriol] results in increased expression of DUSP5 mRNA (PMID 21592394)
- [Testosterone co-treated with Calcitriol] results in decreased expression of DUSP7 mRNA (PMID 21592394)
- [Testosterone co-treated with Calcitriol] results in decreased expression of DUT mRNA (PMID 21592394)
- [Testosterone co-treated with Calcitriol] results in increased expression of DUX4L17 mRNA (PMID 21592394)
- [Testosterone co-treated with Calcitriol] results in increased expression of DUX4L9 mRNA (PMID 21592394)
- [Testosterone co-treated with Calcitriol] results in decreased expression of DYNC2I2 mRNA (PMID 21592394)
- [Testosterone co-treated with Calcitriol] results in increased expression of DYSF mRNA (PMID 21592394)
- Calcitriol promotes the reaction [Testosterone results in decreased expression of E2F1 mRNA] (PMID 21592394)
- [Testosterone co-treated with Calcitriol] results in decreased expression of E2F1 mRNA (PMID 21592394)
- Testosterone promotes the reaction [Calcitriol results in decreased expression of E2F1 mRNA] (PMID 21592394)
- [Testosterone co-treated with Calcitriol] results in decreased expression of E2F2 mRNA (PMID 21592394)
- [Testosterone co-treated with Calcitriol] results in decreased expression of E2F7 mRNA (PMID 21592394)
- [Testosterone co-treated with Calcitriol] results in decreased expression of E2F8 mRNA (PMID 21592394)
- [Testosterone co-treated with Calcitriol] results in decreased expression of ECT2 mRNA (PMID 21592394)
- [Testosterone co-treated with Calcitriol] results in increased expression of EDN1 mRNA (PMID 21592394)
- [Testosterone co-treated with Calcitriol] results in increased expression of EFL1 mRNA (PMID 21592394)
- [Testosterone co-treated with Calcitriol] results in decreased expression of EFNB2 mRNA (PMID 21592394)
- [Testosterone co-treated with Calcitriol] results in increased expression of EGF mRNA (PMID 21592394)
- [Testosterone co-treated with Calcitriol] results in increased expression of EGFR mRNA (PMID 21592394)
- [Testosterone co-treated with Calcitriol] results in increased expression of EGLN2 mRNA (PMID 21592394)
- [Testosterone co-treated with Calcitriol] results in increased expression of EGR1 mRNA (PMID 21592394)
- [salinomycin co-treated with Calcitriol] results in increased expression of EIF2AK3 mRNA (PMID 35914560)
- [Testosterone co-treated with Calcitriol] results in increased expression of ELF1 mRNA (PMID 21592394)
- [Testosterone co-treated with Calcitriol] results in increased expression of ELF3 mRNA (PMID 21592394)
- [Testosterone co-treated with Calcitriol] results in increased expression of ELMO2 mRNA (PMID 21592394)
- [Testosterone co-treated with Calcitriol] results in decreased expression of EME1 mRNA (PMID 21592394)
- [Testosterone co-treated with Calcitriol] results in increased expression of EMP1 mRNA (PMID 21592394)
- [Testosterone co-treated with Calcitriol] results in increased expression of ENTPD8 mRNA (PMID 21592394)
- [Testosterone co-treated with Calcitriol] results in increased expression of ENTREP1 mRNA (PMID 21592394)
- [Testosterone co-treated with Calcitriol] results in increased expression of EPB41L3 mRNA (PMID 21592394)
- [Testosterone co-treated with Calcitriol] results in increased expression of EPHA1 mRNA (PMID 21592394)
- [Testosterone co-treated with Calcitriol] results in increased expression of EPHB6 mRNA (PMID 21592394)
- [Testosterone co-treated with Calcitriol] results in increased expression of EPS8L1 mRNA (PMID 21592394)
- [Testosterone co-treated with Calcitriol] results in decreased expression of ERCC6L mRNA (PMID 21592394)
- [Testosterone co-treated with Calcitriol] results in increased expression of ERO1A mRNA (PMID 21592394)
- [Testosterone co-treated with Calcitriol] results in increased expression of ERRFI1 mRNA (PMID 21592394)
- [Testosterone co-treated with Calcitriol] results in decreased expression of ESCO2 mRNA (PMID 21592394)
- [Testosterone co-treated with Calcitriol] results in decreased expression of ESPL1 mRNA (PMID 21592394)
- [Testosterone co-treated with Calcitriol] results in increased expression of EVA1B mRNA (PMID 21592394)
- [Testosterone co-treated with Calcitriol] results in decreased expression of EVC mRNA (PMID 21592394)
- [Testosterone co-treated with Calcitriol] results in decreased expression of EXO1 mRNA (PMID 21592394)
- [Testosterone co-treated with Calcitriol] results in decreased expression of EXO5 mRNA (PMID 21592394)
- [Testosterone co-treated with Calcitriol] results in decreased expression of EXOSC2 mRNA (PMID 21592394)
- [Testosterone co-treated with Calcitriol] results in decreased expression of EXOSC8 mRNA (PMID 21592394)
- [Testosterone co-treated with Calcitriol] results in decreased expression of EXOSC9 mRNA (PMID 21592394)
- [Testosterone co-treated with Calcitriol] results in decreased expression of EZH2 mRNA (PMID 21592394)
- [Testosterone co-treated with Calcitriol] results in increased expression of F5 mRNA (PMID 21592394)
- [Testosterone co-treated with Calcitriol] results in increased expression of FADS1 mRNA (PMID 21592394)
- [Testosterone co-treated with Calcitriol] results in increased expression of FAM110C mRNA (PMID 21592394)
- [Testosterone co-treated with Calcitriol] results in decreased expression of FAM111B mRNA (PMID 21592394)
- [Testosterone co-treated with Calcitriol] results in increased expression of FAM131B mRNA (PMID 21592394)
- [Testosterone co-treated with Calcitriol] results in decreased expression of FAM156A mRNA (PMID 21592394)
- [Testosterone co-treated with Calcitriol] results in decreased expression of FAM216A mRNA (PMID 21592394)
- [Testosterone co-treated with Calcitriol] results in decreased expression of FAM72D mRNA (PMID 21592394)
- [Testosterone co-treated with Calcitriol] results in decreased expression of FAM81A mRNA (PMID 21592394)
- [Testosterone co-treated with Calcitriol] results in decreased expression of FAM83D mRNA (PMID 21592394)
- [Testosterone co-treated with Calcitriol] results in increased expression of FAM83E mRNA (PMID 21592394)
- [Testosterone co-treated with Calcitriol] results in decreased expression of FANCA mRNA (PMID 21592394)
- [Testosterone co-treated with Calcitriol] results in decreased expression of FANCB mRNA (PMID 21592394)
- [Testosterone co-treated with Calcitriol] results in decreased expression of FANCC mRNA (PMID 21592394)
- [Testosterone co-treated with Calcitriol] results in decreased expression of FANCD2 mRNA (PMID 21592394)
- [Testosterone co-treated with Calcitriol] results in decreased expression of FANCE mRNA (PMID 21592394)
- [Testosterone co-treated with Calcitriol] results in decreased expression of FANCG mRNA (PMID 21592394)
- [Testosterone co-treated with Calcitriol] results in decreased expression of FANCI mRNA (PMID 21592394)
- [Testosterone co-treated with Calcitriol] results in increased expression of FAR2 mRNA (PMID 21592394)
- Cycloheximide inhibits the reaction [Calcitriol results in decreased expression of FASN mRNA] (PMID 12798352)
- [Testosterone co-treated with Calcitriol] results in increased expression of FBLIM1 mRNA (PMID 21592394)
- [Testosterone co-treated with Calcitriol] results in increased expression of FBXL9P mRNA (PMID 21592394)
- [Testosterone co-treated with Calcitriol] results in decreased expression of FBXO4 mRNA (PMID 21592394)
- [Testosterone co-treated with Calcitriol] results in decreased expression of FBXO5 mRNA (PMID 21592394)
- [Testosterone co-treated with Calcitriol] results in decreased expression of FEN1 mRNA (PMID 21592394)
- [Testosterone co-treated with Calcitriol] results in increased expression of FGD4 mRNA (PMID 21592394)
- FGF23 protein affects the susceptibility to Calcitriol (PMID 15698453)
- FGF23 protein results in decreased abundance of Calcitriol (PMID 15264182, 15917335)
- [Testosterone co-treated with Calcitriol] results in increased expression of FGFR2 mRNA (PMID 21592394)
- [Testosterone co-treated with Calcitriol] results in decreased expression of FGL1 mRNA (PMID 21592394)
- [Testosterone co-treated with Calcitriol] results in increased expression of FHL2 mRNA (PMID 21592394)
- [Testosterone co-treated with Calcitriol] results in decreased expression of FIGNL1 mRNA (PMID 21592394)
- [Testosterone co-treated with Calcitriol] results in decreased expression of FIRRM mRNA (PMID 21592394)
- [Testosterone co-treated with Calcitriol] results in increased expression of FKBP1B mRNA (PMID 21592394)
- [Testosterone co-treated with Calcitriol] results in increased expression of FKBP5 mRNA (PMID 21592394)
- [Testosterone co-treated with Calcitriol] results in increased expression of FMO4 mRNA (PMID 21592394)
- [Testosterone co-treated with Calcitriol] results in increased expression of FMO5 mRNA (PMID 21592394)
- [Testosterone co-treated with Calcitriol] results in increased expression of FOS mRNA (PMID 21592394)
- [Testosterone co-treated with Calcitriol] results in increased expression of FOXC1 mRNA (PMID 21592394)
- [Testosterone co-treated with Calcitriol] results in increased expression of FOXD4 mRNA (PMID 21592394)
- [Testosterone co-treated with Calcitriol] results in increased expression of FOXD4L3 mRNA (PMID 21592394)
- [Testosterone co-treated with Calcitriol] results in decreased expression of FOXM1 mRNA (PMID 21592394)
- [Testosterone co-treated with Calcitriol] results in increased expression of FOXO4 mRNA (PMID 21592394)
- [Testosterone co-treated with Calcitriol] results in increased expression of FPR1 mRNA (PMID 21592394)
- [Testosterone co-treated with Calcitriol] results in increased expression of FREM1 mRNA (PMID 21592394)
- [Testosterone co-treated with Calcitriol] results in decreased expression of FRMPD2 mRNA (PMID 21592394)
- FST protein inhibits the reaction [Calcitriol results in decreased expression of SMAD7 mRNA] (PMID 23589129)
- [Testosterone co-treated with Calcitriol] results in decreased expression of FUS mRNA (PMID 21592394)
- [Testosterone co-treated with Calcitriol] results in increased expression of FUT3 mRNA (PMID 21592394)
- [Testosterone co-treated with Calcitriol] results in increased expression of FXYD3 mRNA (PMID 21592394)
- [Testosterone co-treated with Calcitriol] results in increased expression of FZD5 mRNA (PMID 21592394)
- [Testosterone co-treated with Calcitriol] results in decreased expression of G2E3 mRNA (PMID 21592394)
- [Testosterone co-treated with Calcitriol] results in increased expression of G6PD mRNA (PMID 21592394)
- [Testosterone co-treated with Calcitriol] results in increased expression of GADD45B mRNA (PMID 21592394)
- Calcitriol promotes the reaction [Testosterone results in increased expression of GADD45G mRNA] (PMID 21592394)
- [salinomycin co-treated with Calcitriol] results in increased expression of GADD45G mRNA (PMID 35914560)
- [Testosterone co-treated with Calcitriol] results in increased expression of GADD45G mRNA (PMID 21592394)
- Testosterone promotes the reaction [Calcitriol results in increased expression of GADD45G mRNA] (PMID 21592394)
- [Testosterone co-treated with Calcitriol] results in decreased expression of GAL mRNA (PMID 21592394)
- [Testosterone co-treated with Calcitriol] results in increased expression of GALNT18 mRNA (PMID 21592394)
- [Testosterone co-treated with Calcitriol] results in decreased expression of GART mRNA (PMID 21592394)
- [Testosterone co-treated with Calcitriol] results in decreased expression of GAS2L3 mRNA (PMID 21592394)
- [Testosterone co-treated with Calcitriol] results in increased expression of GASK1B mRNA (PMID 21592394)
- [Testosterone co-treated with Calcitriol] results in increased expression of GBP1 mRNA (PMID 21592394)
- [Testosterone co-treated with Calcitriol] results in increased expression of GBP2 mRNA (PMID 21592394)
- [Testosterone co-treated with Calcitriol] results in increased expression of GBP3 mRNA (PMID 21592394)
- GC protein affects the abundance of Calcitriol (PMID 6894152)
- GC protein affects the transport of Calcitriol (PMID 15820770)
- GC protein polymorphism binds to Calcitriol (PMID 8370586)
- [Testosterone co-treated with Calcitriol] results in increased expression of GDPD3 mRNA (PMID 21592394)
- [Testosterone co-treated with Calcitriol] results in decreased expression of GEMIN2 mRNA (PMID 21592394)
- [Testosterone co-treated with Calcitriol] results in decreased expression of GEMIN4 mRNA (PMID 21592394)
- [Testosterone co-treated with Calcitriol] results in decreased expression of GEN1 mRNA (PMID 21592394)
- [Testosterone co-treated with Calcitriol] results in decreased expression of GGH mRNA (PMID 21592394)
- [Testosterone co-treated with Calcitriol] results in increased expression of GGTLC1 mRNA (PMID 21592394)
- [Testosterone co-treated with Calcitriol] results in increased expression of GGTLC2 mRNA (PMID 21592394)
- [Testosterone co-treated with Calcitriol] results in decreased expression of GINS1 mRNA (PMID 21592394)
- [Testosterone co-treated with Calcitriol] results in decreased expression of GINS2 mRNA (PMID 21592394)
- [Testosterone co-treated with Calcitriol] results in decreased expression of GINS3 mRNA (PMID 21592394)
- [Testosterone co-treated with Calcitriol] results in increased expression of GJB2 mRNA (PMID 21592394)
- [Testosterone co-treated with Calcitriol] results in decreased expression of GLA mRNA (PMID 21592394)
- [Testosterone co-treated with Calcitriol] results in increased expression of GLIPR2 mRNA (PMID 21592394)
- [Testosterone co-treated with Calcitriol] results in increased expression of GLUD1 mRNA (PMID 21592394)
- [Testosterone co-treated with Calcitriol] results in increased expression of GLUD2 mRNA (PMID 21592394)
- Calcitriol promotes the reaction [Testosterone results in decreased expression of GMNN mRNA] (PMID 21592394)
- [Testosterone co-treated with Calcitriol] results in decreased expression of GMNN mRNA (PMID 21592394)
- [Testosterone co-treated with Calcitriol] results in increased expression of GNMT mRNA (PMID 21592394)
- [Testosterone co-treated with Calcitriol] results in decreased expression of GPC6 mRNA (PMID 21592394)
- [Testosterone co-treated with Calcitriol] results in increased expression of GPLD1 mRNA (PMID 21592394)
- [Testosterone co-treated with Calcitriol] results in increased expression of GPR137B mRNA (PMID 21592394)
- [Testosterone co-treated with Calcitriol] results in increased expression of GPR143 mRNA (PMID 21592394)
- [Testosterone co-treated with Calcitriol] results in increased expression of GPR153 mRNA (PMID 21592394)
- [Testosterone co-treated with Calcitriol] results in decreased expression of GPR19 mRNA (PMID 21592394)
